Ortholog: Golgi membrane protein 2
KEGG ortholog K29189
Symbol: GOLM2, CASC4
